((dihydroindenyl)oxy)alkanoic acid
Homo sapiens, Comparative Toxicogenomics Database, MeSH C059990

Interactions in context:
- ((dihydroindenyl)oxy)alkanoic acid inhibits the reaction [SLC12A5 protein results in increased import of Thallium] (PMID 20086212)
